Pathway: CTP biosynthesis via de novo pathway
Organism: Pseudomonas aeruginosa (strain UCBPP-PA14)

Class: Pyrimidine metabolism

Sub-pathway: UDP from UMP (UMPK route)
Step 1 of 1: Uridylate kinase, gene pyrH (PA14_17080), UniProt Q02RC6, EC 2.7.4.22
  UMP + ATP = UDP + ADP [RHEA:24400]
  Regulation: Inhibited by UTP.
  Location: Cytoplasm
  Function: Catalyzes the reversible phosphorylation of UMP to UDP.
  Evidence for the pathway: by sequence model

Sub-pathway: CTP from UDP
Step 2 of 2: CTP synthase, gene pyrG (PA14_17290), UniProt Q02RA9, EC 6.3.4.2
  UTP + L-glutamine + ATP + H2O = CTP + L-glutamate + ADP + phosphate + 2 H(+) [RHEA:26426]
  L-glutamine + H2O = L-glutamate + NH4(+) [RHEA:15889]
  UTP + NH4(+) + ATP = CTP + ADP + phosphate + 2 H(+) [RHEA:16597]
  Regulation: Allosterically activated by GTP, when glutamine is the substrate; GTP has no effect on the reaction when ammonia is the substrate. The allosteric effector GTP functions by stabilizing the protein conformation that binds the tetrahedral intermediate(s) formed during glutamine hydrolysis. Inhibited by the product CTP, via allosteric rather than competitive inhibition.
  Evidence for the pathway: by sequence model
